# TOLLIP (toll interacting protein)

Organism: Homo sapiens
Source: PhosphoSitePlus regulatory sites

Modified sites with a known effect (3):
- Y76 phosphorylation: GMTRMDPyCRLRLGY | domain C2 | function: activity, induced; molecular association, regulation | process: transcription, induced; signaling pathway regulation | protein binding: IRAK1 (disrupted) | note: induces NFKB activity and TLR/IL-1R signaling | PMID 38078859
- Y86 phosphorylation: LRLGYAVyETPTAHN | domain C2 | function: activity, induced; molecular association, regulation | process: transcription, induced; signaling pathway regulation | protein binding: IRAK1 (disrupted) | note: induces NFKB activity and TLR/IL-1R signaling | PMID 38078859
- Y152 phosphorylation: GKVEDKWySLSGRQG | function: activity, induced; molecular association, regulation | process: transcription, induced; signaling pathway regulation | protein binding: IRAK1 (disrupted) | note: induces NFKB activity and TLR/IL-1R signaling | PMID 38078859

Protein type: Inhibitor; Vesicle
UniProt: Q9H0E2
